Reaction: urea (MNXM117) + glyoxylate (MNXM69) = (S)-ureidoglycolate (MNXM733673)
Mass and charge balanced.

The same reaction in each source database:
- KEGG: (S)-Ureidoglycolate <=> Glyoxylate + Urea
- MetaCyc: (S)-ureidoglycolate => urea + glyoxylate
- Rhea: (S)-ureidoglycolate = urea + glyoxylate
- SABIO-RK: Ureidoglycolate = Urea + Glyoxylate
- SABIO-RK: (-)-Ureidoglycolate = Urea + Glyoxylate
- ModelSEED: Ureidoglycolate = Glyoxalate + Urea

Names: (S)-ureidoglycolate urea-lyase (glyoxylate-forming); (-)-Ureidoglycolate urea-lyase; (S)-ureidoglycolate urea-lyase; R00776; ureidoglycolase; ureidoglycolatase; ureidoglycolate hydrolase; ureidoglycolate lyase; UREIDOGLYCOLATE-LYASE-RXN.e; allantoicase
EC numbers: 3.5.3.4 (allantoicase); 4.3.2.3 (ureidoglycolate lyase)
Source identifiers: KEGG R00776, MetaCyc UREIDOGLYCOLATE-LYASE-RXN, Rhea 11304, SABIO-RK 12069, SABIO-RK 286, ModelSEED rxn00562, ModelSEED rxn27429
MetaNetX MNXR106681
